Protein lipoylation via endogenous pathway in Synechococcus sp. (strain CC9605)

Class: Protein modification

Sub-pathway: protein N(6)-(lipoyl)lysine from octanoyl-[acyl-carrier-protein]
Step 1 of 2: Octanoyltransferase, gene lipB (Syncc9605_2012), UniProt Q3AI29, EC 2.3.1.181
  octanoyl-[ACP] + L-lysyl-[protein] = N(6)-octanoyl-L-lysyl-[protein] + holo-[ACP] + H(+) [RHEA:17665]
  Location: Cytoplasm
  Function: Catalyzes the transfer of endogenously produced octanoic acid from octanoyl-acyl-carrier-protein onto the lipoyl domains of lipoate-dependent enzymes. Lipoyl-ACP can also act as a substrate although octanoyl-ACP is likely to be the physiological substrate.
  Evidence for the pathway: by sequence model
